Etv1 Inactivation Reveals Proprioceptor Subclasses that Reflect the Level of NT3 Expression in Muscle Targets
Etv1 Inactivation Reveals Proprioceptor Subclasses that Reflect the Level of NT3 Expression in Muscle Targets. Joriene C. de Nooij, et al. Neuron. ;77(6):1055-1068. PMC3763960, F8

(A) Loss of Etv1 uncovers the existence of an alternate (Alt.) NT3-activated signaling pathway that is progressively activated with increased NT3/TrkC signaling. The relative weight of both pathways is a function of the ambient levels of muscle-derived NT3. Both Etv1 and Alt. pathways may control pSN survival and/or subtype specialization, with afferents from hypaxial, axial and certain limb muscles (limbs) primarily dependent on Etv1 signaling, whereas afferents from other limb muscles show an intermediate requirement (limbi) for Etv1 or are refractory (limbr) to the loss of Etv1.(B) Intersection of TrkC, Rx3, and Etv1 signaling pathways in pSN differentiation. At early stages (e12.5) Rx3 solidifies pSN identity by repressing TrkB and promoting TrkC expression, whereas later (>e13.5) Rx3 activity levels control the extent of pSN collateral projections into the ventral horn (). Varying levels of Etv1-dependency reflect the differential requirement for Etv1 in the development of distinct, muscle-specific, pSN subtypes.

Possible Homo sapiens genes, matched automatically to the figure's text: NTF3, SORT1, NTRK3, ETV1, GPT, SLC5A8, NTRK2
